Pathway figure: MTOR Signaling Pathway in Multiple Sclerosis; from Animal Models to Human Data
Paper: The mTOR Signaling Pathway in Multiple Sclerosis; from Animal Models to Human Data. Aigli G. Vakrakou, et al. Int J Mol Sci. 2022 Aug;23(15):8077. PMC9332053, F2
Possible Homo sapiens genes, matched automatically to the figure's text: CD40, CD4, BCR, MTOR, APC, HLA-DRB1, NLRP3, MOS
Possible Mus musculus genes, matched automatically to the figure's text: Cd40, Cd4, Bcr, Mtor, Apc, Nlrp3, Mos

Caption: mTOR signaling pathway as a master regulator of many aberrant immune responses and biological processes implicated in MS pathogenesis. mTOR is critical in the development and function of various immune cells that play an important role in MS pathology. The picture shows the effects of mTOR inhibition in T cells, B cells, oligodendrocyte progenitor cells, macrophages, and microglial cells, as well as the effects of mTOR on the autophagy process that regulates the inflammatory phenotype of various cells such as neurons, microglia, and other glial cells. In the top part, increased levels of autophagy could lead to enhanced myelin processing, and antigen presentation to CD4 autoreactive T-cells in antigen presenting cells. Increased autophagy also prolongs survival of activated CD4 and CD8 T-cells. On the right, defective autophagy leads to aberrant clearance of damaged mitochondria, inflammasomes, and myelin debris in microglia, and fuels a pro-inflammatory phenotype. At the bottom of the figure, neural progenitors are affected by the presence of SASP, affecting the differentiation of OPCs and reducing remyelination of neurons. On the left, upstream regulation of BCR, CD40, and TLR signaling leads to a downstream PI3K/AKT/mTOR pathway and differentiation of B cells by T cell help, promoting the anabolic process of dark zone centroblast proliferation. AKT: protein kinase B; APC: antigen-presenting cell; BCR: B cell receptor; Th: T helper cell; PI3K: phosphoinositide 3-kinase; MHC: major histocompatibility complex; mTOR: mammalian target of rapamycin; NLRP3: nucleotide-binding oligomerization domain (NOD)-like receptor protein 3; NO: nitric oxide; ROS: reactive oxygen species; SASP: senescence-associated secretory phenotype; T reg: T-regulatory cells.
